MGRN1 (Homo sapiens): relations recorded in Comparative Toxicogenomics Database
Gene-to-gene relations here were derived automatically, often by joining two papers through a shared chemical. They need not mean that one gene acts on the other.

MGRN1 has its expression controlled by INS [PMID 28628672].
MGRN1 is affected by 17beta-estradiol [PMID 23019147]; 3-isobutyl-1-methyl-7H-xanthine [PMID 28628672]; Aflatoxin B2 alpha [PMID 30157460]; Arsenic [PMID 25304211]; FR900359 [PMID 37730182]; aflatoxin B1 [PMID 30157460]; aristolochic acid A [PMID 33212167]; benzo[a]pyrene [PMID 27901495]; bisphenol F [PMID 28628672]; butanal [PMID 26079696]; cadmium atom [PMID 35301059]; caffeine [PMID 35688186]; cisplatin [PMID 27594783]; dexamethasone [PMID 28628672]; dicrotophos [PMID 28302478]; doxorubicin [PMID 29803840]; indometacin [PMID 28628672]; ozone [PMID 35430440]; valproic acid [PMID 29154799].